# acylphosphatase
KEGG ortholog K01512
Symbol: acyP
EC: 3.6.1.7

Reactions catalysed
  Acetyl phosphate + H2O <=> Acetate + Orthophosphate (R00317)
  Benzoyl phosphate + H2O <=> Benzoate + Orthophosphate (R01421)
  3-Phospho-D-glyceroyl phosphate + H2O <=> 3-Phospho-D-glycerate + Orthophosphate (R01515)

Pathways
  Pyruvate metabolism (map00620)
  Aminobenzoate degradation (map00627)
  Metabolic pathways (map01100)
  Microbial metabolism in diverse environments (map01120)

Functional classification
  Enzymes > 3. Hydrolases > 3.6  Acting on acid anhydrides > 3.6.1  In phosphorus-containing anhydrides > 3.6.1.7  acylphosphatase

Genes in model organisms
  Homo sapiens (human): ACYP1, ACYP2
  Mus musculus (house mouse): Acyp1, Acyp2
  Drosophila melanogaster (fruit fly): CG10970, CG11052, CG14022, Acyp, CG18371, Acyp2, CG34161
  Arabidopsis thaliana (thale cress): AT5G03370
  Escherichia coli K-12 MG1655: yccX
  Bacillus subtilis subsp. subtilis 168: yflL
  Rattus norvegicus (rat): Acyp1, Acyp2
  Danio rerio (zebrafish): acyp1
  Oryza sativa japonica (Japanese rice): 4340702, 4340703
  Mycobacterium tuberculosis H37Rv: acyP
  Pseudomonas aeruginosa PAO1: PA0954

Cross-references
  COG: COG1254
  GO: 0003998

References
  Fiaschi T et al. Cloning and expression of the cDNA coding for the erythrocyte isoenzyme of human acylphosphatase. FEBS Lett 367:145-8 (1995) PMID:7796909
  Ramazzotti M et al. The intrachain disulfide bridge is responsible of the unusual stability properties of novel acylphosphatase from Escherichia coli. FEBS Lett 580:6763-8 (2006) doi:10.1016/j.febslet.2006.11.033
